TEN1 (Homo sapiens): relations recorded in Comparative Toxicogenomics Database

TEN1 is affected by N(alpha)-methyl-L-tryptophan [PMID 31054353]; bisphenol A [PMID 36572933]; cadmium atom [PMID 35301059]; cosmetic [PMID 33325755]; flame retardant [PMID 33325755]; perfluorooctanoic acid [PMID 33325755]; phytoestrogen [PMID 33325755]; plasticiser [PMID 33325755]; urethane [PMID 28818685]; valproic acid [PMID 25979313, 29154799].